(13E)-16-carboxy-Delta(13)-17,18,19,20-tetranor-leukotriene E4 (Homo sapiens): relations recorded in Recon X
Pathway Commons derived these pairs by rule from the database's reactions. Any PMIDs belong to those reactions, and may not test the pair.

(13E)-16-carboxy-Delta(13)-17,18,19,20-tetranor-leukotriene E4 reacts with coenzyme A(4-) [PMID 11673457].